BioModels MODEL3618487388: Poolman2009_Metab_Arabidopsis_reduced

Publication: PMID 19755544

This is the reduced model of the Arabidopsis metabolic network described in the article:
A Genome-scale Metabolic Model of Arabidopsis thaliana and Some of its Properties.
Poolman MG, Miguet L, Sweetlove LJ and Fell DA. Plant Physiol. 2009 Sep 15. [Epub ahead of print] PMID: 19755544 , doi: 10.1104/pp.109.141267
Abstract:
We describe the construction and analysis of a genome-scale metabolic model of Arabidopsis thaliana primarily derived from the annotations in the Aracyc database. We used techniques based on Linear Programming to demonstrate that: 1) the model is capable of producing biomass components (amino-acids, nucleotides, lipid, starch and cellulose) in the proportion observed experimentally in a heterotrophic suspension culture ; 2) That, approximately, only 15 % of the available reactions are needed for this purpose and that the size of this network is comparable to estimates of minimal network size for other organisms ; 3) That reactions may be grouped according to the changes in flux resulting from a hypothetical stimulus (in this case demand for ATP), and that this allows the identification of potential metabolic modules ; 4) That total ATP demand for growth and maintenance can be inferred, and that this is consistent with previous estimates in prokaryotes and yeast.

Compartments: DefaultCompartment (size 1)

Species
- 1-4-alpha-D-Glucan: symbol met_0
- 1-4-beta-D-Glucan: symbol met_1
- 1-KETO-2-METHYLVALERATE: symbol met_2
- 10-FORMYL-THF: symbol met_3
- 2-ACETO-2-HYDROXY-BUTYRATE: symbol met_4
- 2-ACETO-LACTATE: symbol met_5
- 2-D-THREO-HYDROXY-3-CARBOXY-ISOCAPROATE: symbol met_6
- 2-KETO-3-METHYL-VALERATE: symbol met_7
- 2-KETO-ISOVALERATE: symbol met_8
- 2-KETOGLUTARATE: symbol met_9
- 2-OXOBUTANOATE: symbol met_10
- 2-PG: symbol met_11
- 2K-4CH3-PENTANOATE: symbol met_12
- 2K-ADIPATE: symbol met_13
- 3-CARBOXY-3-HYDROXY-ISOCAPROATE: symbol met_14
- 3-DEHYDRO-SHIKIMATE: symbol met_15
- 3-DEOXY-D-ARABINO-HEPTULOSONATE-7-P: symbol met_16
- 3-ENOLPYRUVYL-SHIKIMATE-5P: symbol met_17
- 3-P-HYDROXYPYRUVATE: symbol met_18
- 3-P-SERINE: symbol met_19
- 5,10-methenyl-thf: symbol met_20
- 5-METHYL-THF: symbol met_21
- 5-P-BETA-D-RIBOSYL-AMINE: symbol met_22
- 5-P-RIBOSYL-N-FORMYLGLYCINEAMIDE: symbol met_23
- 5-PHOSPHO-RIBOSYL-GLYCINEAMIDE: symbol met_24
- 5-PHOSPHORIBOSYL-5-AMINOIMIDAZOLE: symbol met_25
- 5-PHOSPHORIBOSYL-N-FORMYLGLYCINEAMIDINE: symbol met_26
- ACET
- ACETALD
- ACETOACETYL-COA: symbol met_29
- ACETYL-COA: symbol met_30
- ADENYLOSUCC
- ADP
- AICAR
- ALLYSINE
- ALPHA-GLC-6-P: symbol met_35
- ALPHA-GLUCOSE: symbol met_36
- ALPHA-MALTOSE: symbol met_37
- AMMONIA
- AMP
- ANTHRANILATE
- APS
- ARG
- ASN
- ATP
- AcCoA
- AlphaKG
- CARBAMOYL-P: symbol met_47
- CARBAMYUL-L-ASPARTATE: symbol met_48
- CARBON-DIOXIDE: symbol met_49
- CARBOXYPHENYLAMINO-DEOXYRIBULOSE-P: symbol met_50
- CDP
- CHORISMATE
- CMP
- CO-A: symbol met_54
- CPD-2961: symbol met_55
- CPD-468: symbol met_56
- CPD-6366: symbol met_57
- CPD-650: symbol met_58
- CPD-6562: symbol met_59
- CPD-659: symbol met_60
- CPD-67: symbol met_61
- CPD-7100: symbol met_62
- CROTONYL-COA: symbol met_63
- CTP
- CYS
- CisAconitate
- Citrate
- CoA
- Cyt_ox
- Cyt_red
- Cytochromes-C: symbol met_71
- Cytochromes-C-Reduced: symbol met_72
- D-6-P-GLUCONO-DELTA-LACTONE: symbol met_73
- D-ERYTHRO-IMIDAZOLE-GLYCEROL-P: symbol met_74
- D-LACTATE: symbol met_75
- D-SEDOHEPTULOSE-7-P: symbol met_76
- DAMP
- DATP
- DCDP
- DCMP
- DCTP
- DEHYDROQUINATE
- DGDP
- DGMP
- DGTP
- DI-H-OROTATE: symbol met_86
- DIHYDROFOLATE
- DIHYDROXY-ACETONE-PHOSPHATE: symbol met_88
- DIOH-ISOVALERATE: symbol met_89
- DPG
- DUMP
- DUTP
- ERYTHROSE-4P: symbol met_93
- ETOH
- FAD
- FADH2
- FRU
- FRUCTOSE-16-DIPHOSPHATE: symbol met_98
- FRUCTOSE-6P: symbol met_99
- FUM
- Fum
- G3P
- GAP
- GDP
- GDP-MANNOSE: symbol met_105
- GLC
- GLC-1-P: symbol met_107
- GLC-6-P: symbol met_108
- GLN
- GLT
- GLUTACONYL-COA: symbol met_111
- GLUTARYL-COA: symbol met_112
- GLUTATHIONE
- GLY
- GLYCOLLATE
- GLYOX
- GMP
- GTP
- HIS
- HISTIDINAL
- HISTIDINOL
- HOMO-CYS: symbol met_122
- HOMO-SER: symbol met_123
- HS
- HYDROGEN-PEROXIDE: symbol met_125
- ICOSANOYL-COA: symbol met_126
- ILE
- IMIDAZOLE-ACETOL-P: symbol met_128
- IMP
- INDOLE-3-GLYCEROL-P: symbol met_130
- IsoCitrate
- L-ALPHA-ALANINE: symbol met_132
- L-ARGININO-SUCCINATE: symbol met_133
- L-ASPARTATE: symbol met_134
- L-ASPARTATE-SEMIALDEHYDE: symbol met_135
- L-BETA-ASPARTYL-P: symbol met_136
- L-CITRULLINE: symbol met_137
- L-CYSTATHIONINE: symbol met_138
- L-GLUTAMATE_GAMMA-SEMIALDEHYDE: symbol met_139
- L-HISTIDINOL-P: symbol met_140
- L-ORNITHINE: symbol met_141
- LEU
- LINOLEIC_ACID
- LYS
- MAL
- MALONYL-COA: symbol met_146
- MANNOSE-1P: symbol met_147
- MET
- METHYLENE-THF: symbol met_149
- Mal
- N-(5-PHOSPHORIBOSYL)-ANTHRANILATE: symbol met_151
- NAD
- NADH
- NADH_mit
- NADP
- NADPH
- NAD_mit
- NITRATE
- NITRITE
- O-PHOSPHO-L-HOMOSERINE: symbol met_160
- OROTATE
- OROTIDINE-5-PHOSPHATE: symbol met_162
- OXALACETIC_ACID
- OXIDIZED-GLUTATHIONE: symbol met_164
- OXYGEN-MOLECULE: symbol met_165
- OxalAc
- Oxidized-ferredoxins: symbol met_167
- P-HYDROXY-PHENYLPYRUVATE: symbol met_168
- P-RIBOSYL-4-SUCCCARB-AMINOIMIDAZOLE: symbol met_169
- PHE
- PHOSPHO-ENOL-PYRUVATE: symbol met_171
- PHOSPHORIBOSYL-AMP: symbol met_172
- PHOSPHORIBOSYL-ATP: symbol met_173
- PHOSPHORIBOSYL-CARBOXY-AMINOIMIDAZOLE: symbol met_174
- PHOSPHORIBOSYL-FORMAMIDO-CARBOXAMIDE: symbol met_175
- PHOSPHORIBOSYL-FORMIMINO-AICAR-P: symbol met_176
- PHOSPHORIBULOSYL-FORMIMINO-AICAR-P: symbol met_177
- PPI
- PREPHENATE
- PRO
- PROTON: fixed
- PRPP
- PYRUVATE
- Pi
- Proton_mit
- Q
- QH2
- RIBOSE-5P: symbol met_188
- RIBULOSE-5P: symbol met_189
- Reduced-ferredoxins: symbol met_190
- SACCHAROPINE
- SER
- SHIKIMATE
- SHIKIMATE-5P: symbol met_194
- SO3
- STEAROYL-COA: symbol met_196
- SUCROSE
- SULFATE
- Suc
- SucCoA
- THF
- THR
- TMP
- TRP
- TYR
- UDP
- UDP-GLUCOSE: symbol met_207
- UMP
- UTP
- VAL
- WATER: fixed
- XANTHOSINE-5-PHOSPHATE: symbol met_212
- XYLULOSE-5-PHOSPHATE: symbol met_213
- d-ribulose-1,5-p_{2}: symbol met_214
- l-delta(1)-pyrroline_5-carboxylate: symbol met_215
- x_ALA: fixed
- x_AMP: fixed
- x_ARG: fixed
- x_ASN: fixed
- x_ASP: fixed
- x_CMP: fixed
- x_CO2: fixed
- x_CYS: fixed
- x_Cellulose: fixed
- x_DAMP: fixed
- x_DCMP: fixed
- x_DGMP: fixed
- x_GLC: fixed
- x_GLN: fixed
- x_GLT: fixed
- x_GLY: fixed
- x_GMP: fixed
- x_HIS: fixed
- x_ILE: fixed
- x_LEU: fixed
- x_LYS: fixed
- x_Lin: fixed
- x_MET: fixed
- x_NH3: fixed
- x_NO3: fixed
- x_O2: fixed
- x_ORN: fixed
- x_PHE: fixed
- x_PRO: fixed
- x_Pi: fixed
- x_SER: fixed
- x_SO4: fixed
- x_Starch: fixed
- x_THR: fixed
- x_TMP: fixed
- x_TRP: fixed
- x_TYR: fixed
- x_UMP: fixed
- x_VAL: fixed

Reactions
1. 1.5.1.20-RXN-(NADP): NADPH + METHYLENE-THF <=> NADP + 5-METHYL-THF
2. 1.5.1.7-RXN: SACCHAROPINE + NAD => NADH + 2-KETOGLUTARATE + LYS
3. 1.5.1.9-RXN: ALLYSINE + NADH + GLT <=> SACCHAROPINE + NAD
4. 1.8.4.9-RXN: AMP + SO3 + OXIDIZED-GLUTATHIONE => 2 GLUTATHIONE + APS
5. 1TRANSKETO-RXN: D-SEDOHEPTULOSE-7-P + GAP <=> XYLULOSE-5-PHOSPHATE + RIBOSE-5P
6. 2-AMINOADIPATE-AMINOTRANSFERASE-RXN: 2K-ADIPATE + GLT <=> CPD-468 + 2-KETOGLUTARATE
7. 2-ISOPROPYLMALATESYN-RXN: 2-KETO-ISOVALERATE + ACETYL-COA => CO-A + 3-CARBOXY-3-HYDROXY-ISOCAPROATE
8. 2-KETO-ADIPATE-DEHYDROG-RXN: NADH + CARBON-DIOXIDE + GLUTARYL-COA <=> NAD + 2K-ADIPATE + CO-A
9. 2.5.1.19-RXN: PHOSPHO-ENOL-PYRUVATE + SHIKIMATE-5P => 3-ENOLPYRUVYL-SHIKIMATE-5P + Pi
10. 2.7.7.13-RXN: GDP-MANNOSE + PPI <=> GTP + MANNOSE-1P
11. 2PGADEHYDRAT-RXN: 2-PG => PHOSPHO-ENOL-PYRUVATE
12. 2TRANSKETO-RXN: FRUCTOSE-6P + GAP <=> XYLULOSE-5-PHOSPHATE + ERYTHROSE-4P
13. 3-DEHYDROQUINATE-DEHYDRATASE-RXN: DEHYDROQUINATE => 3-DEHYDRO-SHIKIMATE
14. 3-DEHYDROQUINATE-SYNTHASE-RXN: 3-DEOXY-D-ARABINO-HEPTULOSONATE-7-P => DEHYDROQUINATE + Pi
15. 3-ISOPROPYLMALDEHYDROG-RXN: 2-D-THREO-HYDROXY-3-CARBOXY-ISOCAPROATE + NAD => NADH + CPD-7100
16. 3-ISOPROPYLMALISOM-RXN: 3-CARBOXY-3-HYDROXY-ISOCAPROATE => 2-D-THREO-HYDROXY-3-CARBOXY-ISOCAPROATE
17. 3PGAREARR-RXN: G3P => 2-PG
18. 6PFRUCTPHOS-RXN: FRUCTOSE-6P + ATP => FRUCTOSE-16-DIPHOSPHATE + ADP
19. 6PGLUCONDEHYDROG-RXN-(NAD): CPD-2961 + NAD => RIBULOSE-5P + NADH + CARBON-DIOXIDE
20. 6PGLUCONOLACT-RXN: D-6-P-GLUCONO-DELTA-LACTONE => CPD-2961
21. ACETALD-DEHYDROG-RXN: CO-A + NAD + ACETALD => NADH + ACETYL-COA
22. ACETATE--COA-LIGASE-RXN: ATP + CO-A + ACET => PPI + ACETYL-COA + AMP
23. ACETOLACTREDUCTOISOM-RXN: NADPH + 2-ACETO-LACTATE => DIOH-ISOVALERATE + NADP
24. ACETOLACTSYN-RXN: 2 PYRUVATE => CARBON-DIOXIDE + 2-ACETO-LACTATE
25. ACETOOHBUTREDUCTOISOM-RXN: NADPH + 2-ACETO-2-HYDROXY-BUTYRATE => NADP + 1-KETO-2-METHYLVALERATE
26. ACETOOHBUTSYN-RXN: 2-OXOBUTANOATE + PYRUVATE => 2-ACETO-2-HYDROXY-BUTYRATE + CARBON-DIOXIDE
27. ACETYL-COA-ACETYLTRANSFER-RXN: 2 ACETYL-COA => CO-A + ACETOACETYL-COA
28. ADENYL-KIN-RXN: AMP + ATP => 2 ADP
29. ADENYLOSUCCINATE-SYNTHASE-RXN: L-ASPARTATE + GTP + IMP => GDP + Pi + ADENYLOSUCC
30. AICARSYN-RXN: P-RIBOSYL-4-SUCCCARB-AMINOIMIDAZOLE => FUM + AICAR
31. AICARTRANSFORM-RXN: 10-FORMYL-THF + AICAR => PHOSPHORIBOSYL-FORMAMIDO-CARBOXAMIDE + THF
32. AIRCARBOXY-RXN: 5-PHOSPHORIBOSYL-5-AMINOIMIDAZOLE + CARBON-DIOXIDE <=> PHOSPHORIBOSYL-CARBOXY-AMINOIMIDAZOLE
33. AIRS-RXN: ATP + 5-PHOSPHORIBOSYL-N-FORMYLGLYCINEAMIDINE => 5-PHOSPHORIBOSYL-5-AMINOIMIDAZOLE + Pi + ADP
34. AKGEquiv: AlphaKG => 2-KETOGLUTARATE
35. ALANINE-AMINOTRANSFERASE-RXN: GLT + PYRUVATE <=> L-ALPHA-ALANINE + 2-KETOGLUTARATE
36. ALCOHOL-DEHYDROG-RXN: NADH + ACETALD => ETOH + NAD
37. ALLYSINE-DEHYDROG-RXN: CPD-468 + NADH <=> NAD + ALLYSINE
38. AMPSYN-RXN: ADENYLOSUCC => AMP + FUM
39. AMP_tx: x_AMP <=> AMP
40. ANTHRANSYN-RXN: CHORISMATE + GLN => GLT + PYRUVATE + ANTHRANILATE
41. ARGSUCCINLYA-RXN: L-ARGININO-SUCCINATE => FUM + ARG
42. ARGSUCCINSYN-RXN: L-ASPARTATE + L-CITRULLINE + ATP => PPI + L-ARGININO-SUCCINATE + AMP
43. ARG_tx: x_ARG <=> ARG
44. ASNSYNA-RXN: L-ASPARTATE + ATP + AMMONIA => PPI + ASN + AMP
45. ASN_tx: x_ASN <=> ASN
46. ASPAMINOTRANS-RXN: OXALACETIC_ACID + GLT <=> L-ASPARTATE + 2-KETOGLUTARATE
47. ASPARTATE-SEMIALDEHYDE-DEHYDROGENASE-RXN: NADPH + L-BETA-ASPARTYL-P <=> NADP + Pi + L-ASPARTATE-SEMIALDEHYDE
48. ASPARTATEKIN-RXN: L-ASPARTATE + ATP => L-BETA-ASPARTYL-P + ADP
49. ASPCARBTRANS-RXN: L-ASPARTATE + CARBAMOYL-P => CARBAMYUL-L-ASPARTATE + Pi
50. ATPPHOSPHORIBOSYLTRANS-RXN: PRPP + ATP <=> PHOSPHORIBOSYL-ATP + PPI
51. ATPase: ATP => Pi + ADP
52. AconDHatase: Citrate <=> CisAconitate
53. AconHydr: CisAconitate <=> IsoCitrate
54. AlphaKGDH: NAD_mit + AlphaKG + CoA => SucCoA + NADH_mit + CARBON-DIOXIDE + Proton_mit
55. BHBDCLOS-RXN: ACETOACETYL-COA + NADH => CPD-650 + NAD
56. BRANCHED-CHAINAMINOTRANSFERILEU-RXN: GLT + 2-KETO-3-METHYL-VALERATE <=> ILE + 2-KETOGLUTARATE
57. BRANCHED-CHAINAMINOTRANSFERLEU-RXN: 2K-4CH3-PENTANOATE + GLT <=> LEU + 2-KETOGLUTARATE
58. BRANCHED-CHAINAMINOTRANSFERVAL-RXN: 2-KETO-ISOVALERATE + GLT <=> VAL + 2-KETOGLUTARATE
59. CARBAMATE-KINASE-RXN: CARBON-DIOXIDE + ATP + AMMONIA => CARBAMOYL-P + ADP
60. CARBOXYCYCLOHEXADIENYL-DEHYDRATASE-RXN: CPD-659 => PHE + CARBON-DIOXIDE
61. CDPKIN-RXN: CTP + ADP <=> CDP + ATP
62. CELLULOSE-SYNTHASE-(UDP-FORMING)-RXN: UDP-GLUCOSE => UDP + 1-4-beta-D-Glucan
63. CHORISMATE-SYNTHASE-RXN: 3-ENOLPYRUVYL-SHIKIMATE-5P => Pi + CHORISMATE
64. CHORISMATEMUT-RXN: CHORISMATE => PREPHENATE
65. CMPKI-RXN: CDP + ADP <=> ATP + CMP
66. CMP_tx: x_CMP <=> CMP
67. CO2_tx: x_CO2 <=> CARBON-DIOXIDE
68. CTPSYN-RXN: UTP + ATP + AMMONIA => CTP + ADP + Pi
69. CYSPH-RXN: CYS + O-PHOSPHO-L-HOMOSERINE => Pi + L-CYSTATHIONINE
70. CYSSYNMULTI-RXN: SER + HS + ACETYL-COA => CYS + CO-A + ACET
71. CYSTATHIONINE-BETA-LYASE-RXN: L-CYSTATHIONINE => HOMO-CYS + PYRUVATE + AMMONIA
72. CYS_tx: x_CYS <=> CYS
73. Cell_tx: x_Cellulose <=> 1-4-beta-D-Glucan
74. CitSynth: WATER + OxalAc + AcCoA <=> CoA + Citrate
75. Complex_I: NADH_mit + Q + 5 Proton_mit => QH2 + NAD_mit + 4 PROTON
76. Complex_II: Q + Suc => QH2 + Fum
77. Complex_III: QH2 + 2 Cyt_ox + 2 Proton_mit => 4 PROTON + 2 Cyt_red + Q
78. Complex_IV: 4 Cyt_red + OXYGEN-MOLECULE + 8 Proton_mit => 4 PROTON + 2 WATER + 4 Cyt_ox
79. Complex_V: 4 PROTON + Pi + ADP => ATP + 4 Proton_mit
80. D-LACTATE-DEHYDROGENASE-(CYTOCHROME)-RXN: D-LACTATE + 2 Cytochromes-C => 2 Cytochromes-C-Reduced + PYRUVATE
81. DAHPSYN-RXN: PHOSPHO-ENOL-PYRUVATE + ERYTHROSE-4P => Pi + 3-DEOXY-D-ARABINO-HEPTULOSONATE-7-P
82. DCDPKIN-RXN: ADP + DCTP <=> DCDP + ATP
83. DGDPKIN-RXN: DGTP + ADP <=> DGDP + ATP
84. DIHYDROFOLATEREDUCT-RXN: NADPH + DIHYDROFOLATE <=> NADP + THF
85. DIHYDROOROT-RXN: CARBAMYUL-L-ASPARTATE <=> DI-H-OROTATE
86. DIHYDROOROTOX-RXN: OXYGEN-MOLECULE + DI-H-OROTATE => OROTATE + HYDROGEN-PEROXIDE
87. DIHYDROXYISOVALDEHYDRAT-RXN: DIOH-ISOVALERATE => 2-KETO-ISOVALERATE
88. DIHYDROXYMETVALDEHYDRAT-RXN: 1-KETO-2-METHYLVALERATE => 2-KETO-3-METHYL-VALERATE
89. DLACTDEHYDROGNAD-RXN: NADH + PYRUVATE <=> D-LACTATE + NAD
90. DUTP-PYROP-RXN: DUTP => PPI + DUMP
91. F16ALDOLASE-RXN: FRUCTOSE-16-DIPHOSPHATE => DIHYDROXY-ACETONE-PHOSPHATE + GAP
92. FA_Synth: 9 ACETYL-COA + 16 NADPH + 8 ATP => 8 Pi + 8 ADP + 9 CO-A + 16 NADP + LINOLEIC_ACID
93. FGAMSYN-RXN: GLN + 5-P-RIBOSYL-N-FORMYLGLYCINEAMIDE + ATP => ADP + 5-PHOSPHORIBOSYL-N-FORMYLGLYCINEAMIDINE + Pi + GLT
94. FumEquiv: FUM <=> Fum
95. Fumarase: WATER + Fum => Mal
96. GAPOXNPHOSPHN-RXN: Pi + NAD + GAP => NADH + DPG
97. GART-RXN: 10-FORMYL-THF + 5-PHOSPHO-RIBOSYL-GLYCINEAMIDE => THF + 5-P-RIBOSYL-N-FORMYLGLYCINEAMIDE
98. GCVMULTI-RXN: NAD + GLY + THF => METHYLENE-THF + NADH + CARBON-DIOXIDE + AMMONIA
99. GLC_tx: x_GLC => GLC
100. GLN_tx: x_GLN <=> GLN
101. GLT_tx: x_GLT <=> GLT
102. GLU6PDEHYDROG-RXN: NADP + GLC-6-P => NADPH + D-6-P-GLUCONO-DELTA-LACTONE
103. GLUC1PURIDYLTRANS-RXN: UDP-GLUCOSE + PPI <=> UTP + GLC-1-P
104. GLUCOKIN-RXN: GLC + ATP => ADP + GLC-6-P
105. GLUTACONYL-COA-DECARBOXYLASE-RXN: CROTONYL-COA + CARBON-DIOXIDE <=> GLUTACONYL-COA
106. GLUTAMATE-DEHYDROGENASE-RXN: NADH + 2-KETOGLUTARATE + AMMONIA => GLT + NAD
107. GLUTAMATE-SYNTHASE-(FERREDOXIN)-RXN: 2 Oxidized-ferredoxins + 2 GLT => GLN + 2-KETOGLUTARATE + 2 Reduced-ferredoxins
108. GLUTAMIDOTRANS-RXN: GLN + PHOSPHORIBULOSYL-FORMIMINO-AICAR-P => D-ERYTHRO-IMIDAZOLE-GLYCEROL-P + GLT + AICAR
109. GLUTARYL-COA-DEHYDROG-RXN: GLUTACONYL-COA + FADH2 <=> GLUTARYL-COA + FAD
110. GLUTATHIONE-PEROXIDASE-RXN: 2 GLUTATHIONE + HYDROGEN-PEROXIDE => OXIDIZED-GLUTATHIONE
111. GLYCINE-AMINOTRANSFERASE-RXN: GLT + GLYOX <=> GLY + 2-KETOGLUTARATE
112. GLYRIBONUCSYN-RXN: 5-P-BETA-D-RIBOSYL-AMINE + GLY + ATP => ADP + Pi + 5-PHOSPHO-RIBOSYL-GLYCINEAMIDE
113. GLY_tx: x_GLY <=> GLY
114. GMKALT-RXN: DGDP + ADP <=> DGMP + ATP
115. GMP-SYN-NH3-RXN: AMMONIA + ATP + XANTHOSINE-5-PHOSPHATE => PPI + AMP + GMP
116. GMP_tx: x_GMP <=> GMP
117. GPH-RXN: CPD-67 => GLYCOLLATE + Pi
118. GUANYL-KIN-RXN: GMP + ATP => GDP + ADP
119. HISTALDEHYD-RXN: NAD + HISTIDINAL => NADH + HIS
120. HISTAMINOTRANS-RXN: IMIDAZOLE-ACETOL-P + GLT => 2-KETOGLUTARATE + L-HISTIDINOL-P
121. HISTCYCLOHYD-RXN: PHOSPHORIBOSYL-AMP => PHOSPHORIBOSYL-FORMIMINO-AICAR-P
122. HISTIDPHOS-RXN: L-HISTIDINOL-P => HISTIDINOL + Pi
123. HISTOLDEHYD-RXN: HISTIDINOL + NAD => NADH + HISTIDINAL
124. HISTPRATPHYD-RXN: PHOSPHORIBOSYL-ATP => PPI + PHOSPHORIBOSYL-AMP
125. HIS_tx: x_HIS <=> HIS
126. HOMOCYSMETB12-RXN: HOMO-CYS + 5-METHYL-THF => MET + THF
127. HOMOSERDEHYDROG-RXN-(NAD): NADH + L-ASPARTATE-SEMIALDEHYDE <=> NAD + HOMO-SER
128. HOMOSERKIN-RXN: HOMO-SER + ATP => O-PHOSPHO-L-HOMOSERINE + ADP
129. ICOSANOYL-COA-SYNTHASE-RXN-(NAD): MALONYL-COA + 2 NADH + STEAROYL-COA => 2 NAD + CARBON-DIOXIDE + ICOSANOYL-COA + CO-A
130. ICOSANOYL-COA-SYNTHASE-RXN-(NADP): CARBON-DIOXIDE + ICOSANOYL-COA + CO-A + 2 NADP <=> MALONYL-COA + STEAROYL-COA + 2 NADPH
131. IGPSYN-RXN: CARBOXYPHENYLAMINO-DEOXYRIBULOSE-P => INDOLE-3-GLYCEROL-P + CARBON-DIOXIDE
132. ILE_tx: x_ILE <=> ILE
133. IMIDPHOSDEHYD-RXN: D-ERYTHRO-IMIDAZOLE-GLYCEROL-P => IMIDAZOLE-ACETOL-P
134. IMP-DEHYDROG-RXN: IMP + NAD => XANTHOSINE-5-PHOSPHATE + NADH
135. IMPCYCLOHYDROLASE-RXN: PHOSPHORIBOSYL-FORMAMIDO-CARBOXAMIDE <=> IMP
136. IsoCitDH: NAD_mit + IsoCitrate => NADH_mit + CARBON-DIOXIDE + AlphaKG + 2 Proton_mit
137. L-ALPHA-ALANINE_tx: x_ALA <=> L-ALPHA-ALANINE
138. L-ASPARTATE_tx: x_ASP <=> L-ASPARTATE
139. L-ORNITHINE_tx: x_ORN <=> L-ORNITHINE
140. LEU_tx: x_LEU <=> LEU
141. LYS_tx: x_LYS <=> LYS
142. Lin_tx: x_Lin <=> LINOLEIC_ACID
143. MALSYN-RXN: GLYOX + ACETYL-COA => CO-A + MAL
144. MANNPGUANYLTRANGDP-RXN: GDP + MANNOSE-1P => GDP-MANNOSE + Pi
145. METHENYLTHFCYCLOHYDRO-RXN: 5,10-methenyl-thf => 10-FORMYL-THF
146. METHYLENETHFDEHYDROG-NADP-RXN: METHYLENE-THF + NADP => NADPH + 5,10-methenyl-thf
147. MET_tx: x_MET <=> MET
148. MalDH: NAD_mit + Mal => OxalAc + Proton_mit + NADH_mit
149. MalEquiv: MAL <=> Mal
150. NADOxid: NADH => NAD
151. NH3_tx: x_NH3 => AMMONIA
152. NITRATE-REDUCTASE-(NADH)-RXN: NITRATE + NADH => NITRITE + NAD
153. NO3_tx: x_NO3 => NITRATE
154. O2_tx: x_O2 => OXYGEN-MOLECULE
155. OAAEquiv: OxalAc => OXALACETIC_ACID
156. ORNCARBAMTRANSFER-RXN: CARBAMOYL-P + L-ORNITHINE => Pi + L-CITRULLINE
157. ORNITHINE-GLU-AMINOTRANSFORASE-RXN: L-GLUTAMATE_GAMMA-SEMIALDEHYDE + GLT <=> L-ORNITHINE + 2-KETOGLUTARATE
158. OROPRIBTRANS-RXN: OROTATE + PRPP <=> PPI + OROTIDINE-5-PHOSPHATE
159. OROTPDECARB-RXN: OROTIDINE-5-PHOSPHATE => UMP + CARBON-DIOXIDE
160. PEPDEPHOS-RXN: PHOSPHO-ENOL-PYRUVATE + ADP <=> PYRUVATE + ATP
161. PGLUCISOM-RXN: GLC-6-P => FRUCTOSE-6P
162. PGLYCDEHYDROG-RXN: G3P + NAD => 3-P-HYDROXYPYRUVATE + NADH
163. PHE_tx: x_PHE <=> PHE
164. PHOSGLYPHOS-RXN: DPG + ADP => G3P + ATP
165. PHOSPHOGLUCMUT-RXN: GLC-1-P => ALPHA-GLC-6-P
166. PHOSPHORIBULOKINASE-RXN: RIBULOSE-5P + ATP => ADP + d-ribulose-1,5-p_{2}
167. PRAISOM-RXN: N-(5-PHOSPHORIBOSYL)-ANTHRANILATE => CARBOXYPHENYLAMINO-DEOXYRIBULOSE-P
168. PREPHENATE-TRANSAMINE-RXN: PREPHENATE + GLT => CPD-659 + 2-KETOGLUTARATE
169. PREPHENATEDEHYDROG-RXN: PREPHENATE + NAD => NADH + CARBON-DIOXIDE + P-HYDROXY-PHENYLPYRUVATE
170. PRIBFAICARPISOM-RXN: PHOSPHORIBOSYL-FORMIMINO-AICAR-P => PHOSPHORIBULOSYL-FORMIMINO-AICAR-P
171. PRO_tx: x_PRO <=> PRO
172. PRPPAMIDOTRANS-RXN: GLN + PRPP <=> 5-P-BETA-D-RIBOSYL-AMINE + PPI + GLT
173. PRPPSYN-RXN: ATP + RIBOSE-5P => AMP + PRPP
174. PRTRANS-RXN: ANTHRANILATE + PRPP <=> PPI + N-(5-PHOSPHORIBOSYL)-ANTHRANILATE
175. PSERTRANSAM-RXN: 3-P-HYDROXYPYRUVATE + GLT <=> 3-P-SERINE + 2-KETOGLUTARATE
176. PYRROLINECARBREDUCT-RXN-(NAD): NADH + l-delta(1)-pyrroline_5-carboxylate <=> PRO + NAD
177. Pi_tx: x_Pi => Pi
178. PyrDH: NAD_mit + PYRUVATE + CoA => NADH_mit + CARBON-DIOXIDE + AcCoA
179. R9-RXN: CPD-650 => CROTONYL-COA
180. RIB5PISOM-RXN: RIBOSE-5P => RIBULOSE-5P
181. RIBULOSE-BISPHOSPHATE-CARBOXYLASE-RXN: CARBON-DIOXIDE + d-ribulose-1,5-p_{2} => 2 G3P
182. RIBULP3EPIM-RXN: XYLULOSE-5-PHOSPHATE <=> RIBULOSE-5P
183. RXN-1161: NITRITE + 6 Reduced-ferredoxins => 6 Oxidized-ferredoxins + AMMONIA
184. RXN-1461: SUCROSE => FRU + ALPHA-GLUCOSE
185. RXN-1827: ALPHA-MALTOSE <=> WATER + 2 1-4-alpha-D-Glucan
186. RXN-2141: 2 ALPHA-GLUCOSE <=> ALPHA-MALTOSE
187. RXN-6161: PYRUVATE => CARBON-DIOXIDE + ACETALD
188. RXN-6182: ALPHA-GLC-6-P => FRUCTOSE-6P
189. RXN-7022: UDP + CPD-6562 <=> UDP-GLUCOSE + CPD-6366
190. RXN-7082: CPD-6366 + GLC <=> CPD-6562
191. RXN-7800: CPD-7100 => 2K-4CH3-PENTANOATE + CARBON-DIOXIDE
192. RXN-7913: ADP + DCDP <=> DCMP + ATP
193. RXN-821: PRO + FAD => l-delta(1)-pyrroline_5-carboxylate + FADH2
194. RXN-961: OXYGEN-MOLECULE + d-ribulose-1,5-p_{2} => G3P + CPD-67
195. RXN-969: OXYGEN-MOLECULE + GLYCOLLATE => HYDROGEN-PEROXIDE + GLYOX
196. RXN0-384: WATER + DATP => PPI + DAMP
197. RXN0-5114: 3-P-SERINE => Pi + SER
198. RXN0-723: CTP => DCTP
199. RXN0-724: UTP => DUTP
200. RXN0-745: ATP => DATP
201. RXN0-746: GTP => DGTP
202. RXN66-1: HYDROGEN-PEROXIDE + ETOH => ACETALD
203. RXNQT-4140-(NADP): NADPH + GLT <=> NADP + l-delta(1)-pyrroline_5-carboxylate
204. SAICARSYN-RXN: L-ASPARTATE + PHOSPHORIBOSYL-CARBOXY-AMINOIMIDAZOLE + ATP => ADP + P-RIBOSYL-4-SUCCCARB-AMINOIMIDAZOLE + Pi
205. SER_tx: x_SER <=> SER
206. SHIKIMATE-5-DEHYDROGENASE-RXN: NADPH + 3-DEHYDRO-SHIKIMATE <=> SHIKIMATE + NADP
207. SHIKIMATE-KINASE-RXN: SHIKIMATE + ATP => ADP + SHIKIMATE-5P
208. SO3OXTFER-RXN: 2 Cytochromes-C-Reduced + SULFATE => SO3 + 2 Cytochromes-C
209. SO4_tx: x_SO4 => SULFATE
210. SPONTPRO-RXN: l-delta(1)-pyrroline_5-carboxylate <=> L-GLUTAMATE_GAMMA-SEMIALDEHYDE
211. SUCROSE-SYNTHASE-RXN: UDP-GLUCOSE + FRU => UDP + SUCROSE
212. SULFATE-ADENYLYLTRANS-RXN: APS + PPI <=> SULFATE + ATP
213. SULFITE-REDUCTASE-(FERREDOXIN)-RXN: SO3 + 6 Reduced-ferredoxins <=> 6 Oxidized-ferredoxins + HS
214. Star_tx: x_Starch <=> 1-4-alpha-D-Glucan
215. SucThioK: SucCoA + ADP + Pi => Suc + CoA + ATP
216. THREDEHYD-RXN: THR => 2-OXOBUTANOATE + AMMONIA
217. THREONINE-ALDOLASE-RXN: GLY + ACETALD <=> THR
218. THR_tx: x_THR <=> THR
219. THYMIDYLATESYN-RXN: METHYLENE-THF + DUMP => TMP + DIHYDROFOLATE
220. TMP_tx: x_TMP <=> TMP
221. TRANSALDOL-RXN: FRUCTOSE-6P + ERYTHROSE-4P <=> D-SEDOHEPTULOSE-7-P + GAP
222. TRIOSEPISOMERIZATION-RXN: DIHYDROXY-ACETONE-PHOSPHATE <=> GAP
223. TRP_tx: x_TRP <=> TRP
224. TRYPSYN-RXN: INDOLE-3-GLYCEROL-P + SER => TRP + GAP
225. TYRAMINOTRANS-RXN: P-HYDROXY-PHENYLPYRUVATE + GLT => TYR + 2-KETOGLUTARATE
226. TYR_tx: x_TYR <=> TYR
227. UMPKI-RXN: ATP + UMP => UDP + ADP
228. UMP_tx: x_UMP <=> UMP
229. VAL_tx: x_VAL <=> VAL
230. dAMP_tx: x_DAMP <=> DAMP
231. dCMP_tx: x_DCMP <=> DCMP
232. dGMP_tx: x_DGMP <=> DGMP